KCTD7 (Homo sapiens): relations recorded in Comparative Toxicogenomics Database

KCTD7 is affected by butanal [PMID 26079696]; cadmium atom [PMID 35301059]; cisplatin [PMID 27392435]; diuron [PMID 35967413]; doxorubicin [PMID 29803840]; leflunomide [PMID 28988120]; methylmercury chloride [PMID 28001369]; ozone [PMID 35430440]; paracetamol [PMID 26690555]; sodium arsenite [PMID 29301061, 29361514]; trichostatin A [PMID 27188386]; valproic acid [PMID 23179753, 26272509, 28001369]; vorinostat [PMID 27188386].